Category: Colonic tumors
Organism: Homo sapiens
Source: UniProt tissue, tissue

Members (4):
- CKAP5, MUC2, MUC3A, TRIP6